Organism: Homo sapiens
Source: miRTarBase
Content: experimentally tested microRNA to target interactions; genes are those of the organism named

Weak evidence from HITS-CLIP, PMID 19536157 (7):
CAPN6 HSBP1 ZNF101 VWA2 NCKAP1L METTL21A UTP4

Weak evidence from HITS-CLIP, PMID 21572407 (1):
- PPP1R3D (protein phosphatase 1 regulatory subunit 3D)

Weak evidence from HITS-CLIP, PMID 23313552 (3):
ATP6AP1, CABP4, KHDC4

Weak evidence from HITS-CLIP, PMID 23824327 (17):
ATXN7L3, IGSF9B, LYVE1, PLEKHA2, CCDC93, BRIX1, EPCIP, DYRK1A, POU2F3, NCOA3, ZNF652, UBE2J1, RORA, BCAS2, ZBTB8A, MGAT5, TRIM44

Weak evidence from HITS-CLIP, PMID 27418678 (1):
- ZNF286B (zinc finger protein 286B (pseudogene))

Weak evidence from HITS-CLIP, PMID 28735896 (1):
MMP17

Weak evidence from PAR-CLIP, PMID 20371350 (3):
ZBTB16, HNRNPAB, CPSF6

Weak evidence from PAR-CLIP, PMID 21572407 (3):
CDC42SE2, DCUN1D1, ZNF410

Weak evidence from PAR-CLIP, PMID 22012620 (12):
AMDHD2, ARHGEF17, FSIP2, KIF26B, MLEC, NEURL1, NHLRC4, PNMA5, SULT1B1, TAF1D, WNT10A, ZDHHC8

Weak evidence from PAR-CLIP, PMID 22291592 (3):
KALRN, EBI3, RBL1

Weak evidence from PAR-CLIP, PMID 23446348 (1):
- PBLD (phenazine biosynthesis like protein domain containing)

Weak evidence from PAR-CLIP, PMID 23592263 (9):
- CALU (calumenin)
- CREBRF (CREB3 regulatory factor)
- GNPNAT1 (glucosamine-phosphate N-acetyltransferase 1)
- KIAA0930 (KIAA0930)
- MAPK13 (mitogen-activated protein kinase 13)
- SEC14L3 (SEC14 like lipid binding 3)
- VMP1 (vacuole membrane protein 1)
- YWHAG (tyrosine 3-monooxygenase/tryptophan 5-monooxygenase activation protein gamma)
- ZNF324B (zinc finger protein 324B)

Weak evidence from PAR-CLIP, PMID 23708386 (2):
HEYL SSTR3

Weak evidence from PAR-CLIP, PMID 24398324 (4):
- PFN1 (profilin 1)
- SLC2A4RG (SLC2A4 regulator)
- USH1G (USH1 protein network component sans)
- USP53 (ubiquitin specific peptidase 53)

Weak evidence from PAR-CLIP, PMID 26701625 (18):
GUK1, PRSS8, TPM3, ALDH4A1, CD302, CDKN1A, PYCR1, LY75-CD302, TAP2, GRK2, BLTP2, CBX6, ICOSLG, UBALD2, HMGA1, NCAPH, CS, LY75

Weak evidence from PAR-CLIP, PMID 27292025 (15):
- AGO2 (argonaute RISC catalytic component 2)
- ESS2 (ess-2 spliceosome associated protein)
- FAM193B (family with sequence similarity 193 member B)
- FCAR (Fc alpha receptor)
- ISY1 (ISY1 spliceosome associated protein)
- LFNG (LFNG O-fucosylpeptide 3-beta-N-acetylglucosaminyltransferase)
- MIEF2 (mitochondrial elongation factor 2)
- MXRA8 (matrix remodeling associated 8)
- NPC1L1 (NPC1 like intracellular cholesterol transporter 1)
- NTMT1 (N-terminal Xaa-Pro-Lys N-methyltransferase 1)
- PDE2A (phosphodiesterase 2A)
- PIK3CD (phosphatidylinositol-4,5-bisphosphate 3-kinase catalytic subunit delta)
- PRRT2 (proline rich transmembrane protein 2)
- RBMS2 (RNA binding motif single stranded interacting protein 2)
- VOPP1 (VOPP1 WW domain binding protein)

microRNA: hsa-miR-4690-3p
